Complex: NONO-NR5A1-SFPQ complex
Species: Homo sapiens
Database: CORUM
Description: The first 57 bp upstream of the transcription initiation site of the human CYP17 gene are essential for both basal and cAMP-dependent transcription. EMSA showed the formation of three DNA-protein complexes involved in CYP17 gene regulation. The fastest complex contained NR5A1 (SF-1) and NONO, the intermediate complex contained NONO and SFPQ, and the slowest complex contained the NONO-NR5A1-SFPQ complex.
Synonyms: NONO-PSF-SF1 complex
Functions: regulation of DNA-templated transcription; steroid biosynthetic process
Cell line: H295R adrenocortical cells
Purification: coimmunoprecipitation; electrophoretic mobility shift assay
Reference: PMID 11897684

Subunits (3):
- NONO (non-POU domain containing octamer binding): Non-POU domain-containing octamer-binding protein
- SFPQ (splicing factor proline and glutamine rich): Splicing factor, proline- and glutamine-rich
- NR5A1 (nuclear receptor subfamily 5 group A member 1): Steroidogenic factor 1
